Organism: Homo sapiens
Source: HGNC, mainclass

Members (2):
1. ANKLE1, SLX1B

Category: GIY-YIG endonuclease domain containing